Gasdermin D as a cellular switch to orientate immune responses via IL-33 or IL-1B
Gasdermin D as a cellular switch to orientate immune responses via IL-33 or IL-1β. Camille Chauvin, et al. Cell Mol Immunol. 2022 Nov 15 ;20(1):8-10. PMC9664042, F1

Context-dependent role of Gasdermin D (Gsdmd) in the release of IL-33 and IL-1β. In response to allergen protease stimulation (A), nuclear IL-33 is transported into the cytosol via dynamic SG assembly (1). The subsequent generation of pores by the newly described fragment of Gsdmd (p40 NT in mouse/p35 NT in human) (2) leads to the active release of IL-33 into the extracellular space, which is independent of the canonical inflammasome pathway that is activated in response to microbial pathogen-associated molecular patterns (PAMPs) such as LPS and molecules associated with the endogenous danger-associated molecular pattern (DAMP) ATP (B). Drugs targeting Gsdmd could be used as therapeutic agents to curb type 2 inflammation. However, the nature of the sensing receptor of the allergen protease and the identity of the enzyme that generates the p40 NT-Gsdmd need to be investigated. Figure created at BioRender.com

Text mining of the figure suggests these Homo sapiens genes: IL33, GSDMD, IL1B
